PML: pathway-derived functional interactions
Reactome functional interaction network. Organism: Homo sapiens.

PML acts on [catalysis, shared input] SUMO1.
PML acts on [catalysis] MDM2.
PML acts on and is acted on by [activation, catalysis] TP63.
PML acts on and is acted on by [catalysis, shared input] UBE2I.
PML inhibits (-) [inhibition] PTEN, USP7.
PML is acted on by [activation, same complex, same reaction, shared input] EP300.
PML is acted on by [activation] GPS2, HDAC3, NCOR1, NCOR2, TBL1X, TBL1XR1.
PML is acted on by [catalysis, expression control, same complex, shared input] TP53.
PML is acted on by [catalysis, same complex, same reaction, shared input] TP73.
PML is acted on by [catalysis, shared input] SUMO3.
PML is acted on by [catalysis] AAAS, HDAC7, NDC1, NUP107, NUP133, NUP153, NUP155, NUP160, NUP188, NUP205, NUP210, NUP214, NUP35, NUP37, NUP42, NUP43, NUP50, NUP54, NUP58, NUP62, NUP85, NUP88, NUP93, NUP98, POM121, POM121C, RAE1, RANBP2, SEC13, SEH1L, TPR.
PML is acted on by [expression control, same reaction] RARA.
PML is acted on by [expression control] STAT1, STAT2.
PML is functionally linked, without direction, to [same complex, same reaction] SMAD2, SMAD3.
PML is functionally linked, without direction, to [same complex, shared input] AKT1S1, BRPF1, CBX1, DEPTOR, EED, EZH2, H4C1, ING5, KAT6A, MAX, MEAF6, MLST8, MTOR, MYC, RBBP4, RBBP7, RPTOR, RUNX1, SPI1, SUZ12.
PML is functionally linked, without direction, to [same complex] DAXX, YAP1, ZFYVE9.
PML is functionally linked, without direction, to [same reaction] CEBPA, RXRA.
PML is functionally linked, without direction, to [shared input] CAV1, SMURF1, SMURF2, SUMO2.
PML is inhibited by (-) [activation, inhibition, shared input] SMAD7.
PML is inhibited by (-) [activation, inhibition] STRAP.
PML is inhibited by (-) [inhibition, same complex, same reaction, shared input] TGFBR1, TGFBR2.
PML is inhibited by (-) [inhibition] AKT1, FKBP1A, SIRT1, TRIM28.